Automatic matches of the figure's words to Homo sapiens gene names (unchecked): ADAM10, GP6, LYN, FYN, LAT, BTK, PLCG2, SYK

Caption: Therapeutic intervention points in the GPVI signalling pathway. Glycoprotein VI (GPVI) is a key platelet receptor that detects components of the exposed vascular matrix – such as fibrillar collagen, fibrin, fibronectin, galectin-3, laminin and adiponectin – following vascular injury. Engagement of these ligands prompts the clustering of GPVI in association with its signalling partner, FcRγ, initiating a cascade of intracellular events. This receptor clustering activates Src family kinases, which phosphorylate immunoreceptor tyrosine-based activation motifs (ITAMs) within FcRγ. These phosphorylated motifs recruit and activate the kinase Syk, leading to the assembly of a downstream signalling hub centred around the adaptor proteins LAT and SLP-76. This signalosome subsequently activates phospholipase C gamma 2 (PLCγ2), which catalyses the hydrolysis of PIP₂ into two second messengers – DAG and IP₃. These signalling molecules promote calcium release from intracellular stores and protein kinase C (PKC) activation, collectively driving platelet shape change, granule secretion and integrin activation. In parallel, PI3Kβ is activated and contributes to signal amplification through the Akt pathway, enhancing the activation of integrins α2β1 and αIIbβ3 and supporting sustained aggregation. Additional regulatory inputs include the generation of reactive oxygen species (ROS) via NADPH oxidase complexes, primarily NOX2, which reinforce kinase signalling. Furthermore, GPVI availability at the platelet surface is modulated by proteolytic cleavage through metalloproteinases – primarily ADAM10, with context-specific involvement of ADAM17
Paper: When GPVI Goes Rogue: Pathogenesis and Therapeutic Horizons in ITP. Jalal Naghinezhad, et al. Expert Rev Mol Med. 2026;28(NA). PMC13215716, F1
Pathway figure: Therapeutic intervention points in the GPVI signalling pathway
